Aflatoxin M1 + Oxygen + NADPH + H+ <=> Aflatoxin-M1-8,9-epoxide + H2O + NADP+
KEGG reaction R09406

[Equation]
Aflatoxin M1 + Oxygen + NADPH + H+ <=> Aflatoxin-M1-8,9-epoxide + H2O + NADP+

[Compounds]
- H2O (C00001, H2O)
- NADPH (C00005, C21H30N7O17P3)
- NADP+ (C00006, C21H29N7O17P3)
- Oxygen (C00007, O2)
- H+ (C00080, H)
- Aflatoxin M1 (C16756, C17H12O7)
- Aflatoxin-M1-8,9-epoxide (C19594, C17H12O8)

[Substrate-product pairs]
- NADPH / NADP+ (RC00001)
- Aflatoxin M1 / Aflatoxin-M1-8,9-epoxide (RC02525)

[Pathways]
- Metabolism of xenobiotics by cytochrome P450 (map00980)

[Enzymes]
- unspecific monooxygenase (EC 1.14.14.1)

[Orthologs]
- cytochrome P450 family 2 subfamily A13 (CYP2A13, K17685): human CYP2A13

[Comment]
- CYP2A13
